# zeinoxanthin,[reduced NADPH---hemoprotein reductase]:oxygen oxidoreductase (3-hydroxylating)
KEGG reaction R07531

## Equation
Zeinoxanthin + [Reduced NADPH---hemoprotein reductase] + Oxygen <=> Lutein + [Oxidized NADPH---hemoprotein reductase] + H2O

## Compounds
H2O (C00001, H2O)
Oxygen (C00007, O2)
[Reduced NADPH---hemoprotein reductase] (C03024)
[Oxidized NADPH---hemoprotein reductase] (C03161)
Zeinoxanthin (C08590, C40H56O)
Lutein (C08601, C40H56O2)

## Substrate-product pairs
Zeinoxanthin / Lutein (RC01963)

## Pathways
Carotenoid biosynthesis (map00906)
Metabolic pathways (map01100)
Biosynthesis of secondary metabolites (map01110)

## Modules
Lutein biosynthesis, plants, lycopene => lutein (M01040)

## Enzymes
1.14.99.46 pyrimidine oxygenase (EC 1.14.14.158)

## Orthologs
carotenoid epsilon hydroxylase (LUT1, CYP97C1, K09837): Arabidopsis LUT1

## Cross-references
RHEA: 57355
